MNXR187420: reaction in the MetaNetX namespace

Reaction: N1-Hydroxy-roquefortine C + Reduced flavin + O2 = Roquefortine L + Flavin + 2 H2O
Not balanced or not checked.
Compounds:
- N1-Hydroxy-roquefortine C (MNXM1100782; chebi:181953), C22H23N5O3, charge 0, SMILES C=CC(C)(C)C12CC3C(=O)N/C(=C/C4=CN=CN4)C(=O)N3C1N(O)C1=C2C=CC=C1
- Reduced flavin (MNXM728242; seedM:cpd21035), C12H11N4O2*, charge 0, SMILES [*]N1C2=CC(C)=C(C)C=C2NC2C(=O)NC(=O)N=C21
- O2 (MNXM735438; chebi:15379), O2, charge 0, SMILES O=O
- Roquefortine L (MNXM1100960; keggC:C22170), C22H21N5O3, charge 0, SMILES C=CC(C)(C)C12CC3C(=O)N/C(=C/C4=CNC=N4)C(=O)N3C1=[N+]([O-])C1=CC=CC=C12
- Flavin (MNXM729101; seedM:cpd11630), C12H9N4O2*, charge 0, SMILES [*]N1C2=CC(C)=C(C)C=C2N=C2C(=O)NC(=O)N=C21
- H2O (WATER; mnx:WATER), H2O, charge 0, SMILES [H]O[H]

The same reaction in each source database:
- ModelSEED rxn47397: O2 + Reduced flavin + N1-hydroxy-roquefortine C = 2 H2O + H+ + Flavin + roquefortine L
